tutin
Drosophila melanogaster, Comparative Toxicogenomics Database, MeSH C009614

Interactions in context:
- tutin inhibits the reaction [gamma-Aminobutyric Acid results in increased activity of RDL protein] (PMID 8982503)
